Tim17/Tim22/Tim23
Organism: Homo sapiens
Source: UniProt family, family

Members (6):
1. TIMM17A, TIMM17B, TIMM22, TIMM23, TIMM23B, TIMMDC1